Tetradecanoylphorbol Acetate (part 14 of 18)
Homo sapiens, Comparative Toxicogenomics Database, MeSH D013755

- benzoylcarbonyl-aspartyl-glutamyl-valyl-aspartyl-fluoromethyl ketone inhibits the reaction [[Glucose deficiency co-treated with Tetradecanoylphorbol Acetate] results in increased apoptotic process], in Lung, Cell Line, Tumor (PMID 17309078)
- benzyloxycarbonyl-leucyl-glutamyl-histidyl-aspartic acid fluoromethyl ketone inhibits the reaction [[Glucose deficiency co-treated with Tetradecanoylphorbol Acetate] results in increased apoptotic process], in Lung, Cell Line, Tumor (PMID 17309078)
- bisindolylmaleimide I inhibits the reaction [Tetradecanoylphorbol Acetate promotes the reaction [Arsenic Trioxide results in increased apoptotic process]], in U937 Cells (PMID 14610070)
- bisindolylmaleimide I inhibits the reaction [Tetradecanoylphorbol Acetate promotes the reaction [Cadmium Chloride results in increased apoptotic process]], in U937 Cells (PMID 14610070)
- bisindolylmaleimide I inhibits the reaction [Tetradecanoylphorbol Acetate results in increased apoptotic process], in U937 Cells (PMID 11139146)
- bisindolylmaleimide I promotes the reaction [Tetradecanoylphorbol Acetate inhibits the reaction [Doxorubicin results in increased apoptotic process]], in U937 Cells (PMID 14610070)
- bryostatin 1 inhibits the reaction [Tetradecanoylphorbol Acetate results in increased apoptotic process], in U937 Cells (PMID 11139146)
- [Glucose deficiency co-treated with Tetradecanoylphorbol Acetate] results in increased apoptotic process, in Lung, Cell Line, Tumor (PMID 17309078)
- [Graphite analog co-treated with Tetradecanoylphorbol Acetate] results in increased apoptotic process, in Monocytes, Cell Line, Tumor (PMID 25446327)
- [Ionomycin co-treated with Tetradecanoylphorbol Acetate] results in increased apoptotic process, in Jurkat Cells (PMID 12165276)
- N,N-dimethylsphingosine inhibits the reaction [Tetradecanoylphorbol Acetate inhibits the reaction [Ceramides results in increased apoptotic process]], in HL-60 Cells (PMID 9581819)
- pyrazolanthrone inhibits the reaction [[Glucose deficiency co-treated with Tetradecanoylphorbol Acetate] results in increased apoptotic process], in Lung, Cell Line, Tumor (PMID 17309078)
- Sodium Azide inhibits the reaction [[Graphite analog co-treated with Tetradecanoylphorbol Acetate] results in increased apoptotic process], in Monocytes, Cell Line, Tumor (PMID 25446327)
- Tetradecanoylphorbol Acetate affects the reaction [kaempferol results in increased apoptotic process], in K562 Cells (PMID 20438634)
- [Tetradecanoylphorbol Acetate co-treated with Arsenic Trioxide] results in increased apoptotic process, in U937 Cells (PMID 16174796)
- [Tetradecanoylphorbol Acetate co-treated with Calcimycin] inhibits the reaction [semaglutide inhibits the reaction [Lipopolysaccharides results in increased apoptotic process]], in Pulmonary Artery, Endothelial Cells (PMID 36075570)
- Tetradecanoylphorbol Acetate inhibits the reaction [Arsenic Trioxide results in increased apoptotic process], in U937 Cells (PMID 11304686, 14610070)
- Tetradecanoylphorbol Acetate inhibits the reaction [Cadmium Chloride results in increased apoptotic process], in U937 Cells (PMID 14610070)
- Tetradecanoylphorbol Acetate inhibits the reaction [Camptothecin results in increased apoptotic process], in U937 Cells (PMID 14610070)
- Tetradecanoylphorbol Acetate inhibits the reaction [Ceramides results in increased apoptotic process], in HL-60 Cells (PMID 9581819)
- Tetradecanoylphorbol Acetate inhibits the reaction [Dimethyl Sulfoxide results in increased apoptotic process], in U937 Cells (PMID 8721951)
- Tetradecanoylphorbol Acetate inhibits the reaction [Doxorubicin results in increased apoptotic process], in U937 Cells (PMID 14610070)
- Tetradecanoylphorbol Acetate inhibits the reaction [Etoposide results in increased apoptotic process], in U937 Cells (PMID 14610070)
- Tetradecanoylphorbol Acetate inhibits the reaction [FAS affects apoptotic process], in Bone Marrow, Cell Line, Tumor (PMID 7579353)
- Tetradecanoylphorbol Acetate inhibits the reaction [Fenretinide results in increased apoptotic process], in HL-60 Cells (PMID 7811993)
- Tetradecanoylphorbol Acetate inhibits the reaction [Fenretinide results in increased apoptotic process], in Cell Line, Tumor (PMID 7811993)
- Tetradecanoylphorbol Acetate inhibits the reaction [Lithium results in increased apoptotic process], in HL-60 Cells (PMID 14682396)
- Tetradecanoylphorbol Acetate promotes the reaction [Arsenic Trioxide results in increased apoptotic process], in U937 Cells (PMID 14610070)
- Tetradecanoylphorbol Acetate promotes the reaction [Arsenic Trioxide results in increased apoptotic process], in HL-60 Cells (PMID 14610070)
- Tetradecanoylphorbol Acetate promotes the reaction [Cadmium Chloride results in increased apoptotic process], in U937 Cells (PMID 14610070)
- Tetradecanoylphorbol Acetate results in increased apoptotic process, in HL-60 Cells (PMID 8231252)
- Tetradecanoylphorbol Acetate results in increased apoptotic process, in U937 Cells (PMID 11139146)
- Tetradecanoylphorbol Acetate results in increased apoptotic process, in Stomach, Cell Line, Tumor (PMID 12376465)
- Tetradecanoylphorbol Acetate results in increased apoptotic process, in K562 Cells (PMID 20438634)
- [Tetradecanoylphorbol Acetate results in increased lymphocyte activation] which results in increased apoptotic process, in T-Lymphocytes, Cells, Cultured (PMID 14978018)
- U 0126 inhibits the reaction [Tetradecanoylphorbol Acetate promotes the reaction [Arsenic Trioxide results in increased apoptotic process]], in U937 Cells (PMID 14610070)
- [Graphite analog co-treated with Tetradecanoylphorbol Acetate] results in increased autophagic cell death, in Monocytes, Cell Line (PMID 25446327)
- [Sirolimus co-treated with Tetradecanoylphorbol Acetate] results in increased autophagic cell death, in Monocytes, Cell Line (PMID 25446327)
- Chloroquine inhibits the reaction [Tetradecanoylphorbol Acetate results in increased autophagy], in K562 Cells (PMID 18823378)
- Tetradecanoylphorbol Acetate results in increased autophagy, in K562 Cells (PMID 18823378)
- Oils, Volatile inhibits the reaction [[Tetradecanoylphorbol Acetate co-treated with Calcimycin] results in increased calcineurin-NFAT signaling cascade], in Jurkat Cells (PMID 23941771)
- Plant Oils inhibits the reaction [[Tetradecanoylphorbol Acetate co-treated with Calcimycin] results in increased calcineurin-NFAT signaling cascade], in Jurkat Cells (PMID 23941771)
- [Tetradecanoylphorbol Acetate co-treated with Calcimycin] results in increased calcineurin-NFAT signaling cascade, in Jurkat Cells (PMID 23941771)
- chelerythrine affects the reaction [Tetradecanoylphorbol Acetate affects calcium ion homeostasis], in Erythrocytes (PMID 27771709)
- ethanimidothioic acid N-((N-butylthio-N-methylamino)-carbonyloxy)-methylester affects the reaction [Tetradecanoylphorbol Acetate affects calcium ion homeostasis], in Erythrocytes (PMID 27771709)
- Tetradecanoylphorbol Acetate affects calcium ion homeostasis, in Erythrocytes (PMID 27771709)
- Tetradecanoylphorbol Acetate inhibits the reaction [Diosgenin affects calcium ion homeostasis], in Prostate, Cell Line, Tumor, Intracellular Space (PMID 31709706)
- Tetradecanoylphorbol Acetate inhibits the reaction [Timolol results in increased calcium ion import], in Prostate, Cell Line, Tumor (PMID 30394170)
- Tetradecanoylphorbol Acetate inhibits the reaction [Celecoxib results in increased calcium-mediated signaling], in Osteoblasts (PMID 15006548)
- 9-(tetrahydro-2-furyl)-adenine inhibits the reaction [[Tetradecanoylphorbol Acetate co-treated with Cholera Toxin co-treated with 1-Methyl-3-isobutylxanthine] results in increased cAMP metabolic process], in Foreskin, Melanocytes, Cells, Cultured (PMID 29179997)
- 9-(tetrahydro-2-furyl)-adenine inhibits the reaction [[[Tetradecanoylphorbol Acetate co-treated with Cholera Toxin co-treated with 1-Methyl-3-isobutylxanthine] results in increased cAMP metabolic process] which results in increased abundance of Cyclic AMP], in Foreskin, Melanocytes, Cells, Cultured (PMID 29179997)
- [Tetradecanoylphorbol Acetate co-treated with Cholera Toxin co-treated with 1-Methyl-3-isobutylxanthine] results in increased cAMP metabolic process, in Foreskin, Melanocytes, Cells, Cultured (PMID 29179997)
- [[Tetradecanoylphorbol Acetate co-treated with Cholera Toxin co-treated with 1-Methyl-3-isobutylxanthine] results in increased cAMP metabolic process] which results in increased abundance of Cyclic AMP, in Foreskin, Melanocytes, Cells, Cultured (PMID 29179997)
- 3,5-bis(2-fluorobenzylidene)piperidin-4-one inhibits the reaction [Tetradecanoylphorbol Acetate results in increased cell chemotaxis], in Cervix Uteri, Cell Line, Tumor (PMID 36413041)
- 3,5-bis(2-fluorobenzylidene)piperidin-4-one inhibits the reaction [Tetradecanoylphorbol Acetate results in increased cell chemotaxis], in HeLa Cells (PMID 36413041)
- ascofuranone inhibits the reaction [Tetradecanoylphorbol Acetate results in increased cell chemotaxis], in Bone and Bones, Cell Line, Tumor (PMID 17114644)
- Plant Extracts inhibits the reaction [Tetradecanoylphorbol Acetate results in increased cell chemotaxis], in HeLa Cells (PMID 32519806)
- Plant Extracts inhibits the reaction [Tetradecanoylphorbol Acetate results in increased cell chemotaxis], in Cervix Uteri, Cell Line, Tumor (PMID 32519806)
- Tetradecanoylphorbol Acetate results in increased cell chemotaxis, in HeLa Cells (PMID 32519806, 36413041)
- Tetradecanoylphorbol Acetate results in increased cell chemotaxis, in Cervix Uteri, Cell Line, Tumor (PMID 32519806, 36413041)
- Tetradecanoylphorbol Acetate results in increased cell chemotaxis, in Bone and Bones, Cell Line, Tumor (PMID 17114644)
- Tetradecanoylphorbol Acetate results in decreased cell cycle, in Breast, Cell Line, Tumor (PMID 9348195)
- Tetradecanoylphorbol Acetate results in decreased cell cycle, in Bone Marrow, Cell Line, Tumor (PMID 7579353)
- Tetradecanoylphorbol Acetate results in decreased cell cycle, in U937 Cells (PMID 11139146)
- [Dichloroacetic Acid co-treated with Tetradecanoylphorbol Acetate co-treated with Ionomycin] results in increased cell death, in Jurkat Cells (PMID 26343699)
- [Trichloroacetic Acid co-treated with Tetradecanoylphorbol Acetate co-treated with Ionomycin] affects cell death, in Jurkat Cells (PMID 26343699)
- [Trichloroethylene co-treated with Tetradecanoylphorbol Acetate co-treated with Ionomycin] results in increased cell death, in Jurkat Cells (PMID 26343699)
- [Calcitriol co-treated with Tetradecanoylphorbol Acetate] results in increased cell differentiation, in Bone and Bones, Myeloid Cells, Cell Line, Tumor (PMID 10025902)
- hydroquinone inhibits the reaction [[Tetradecanoylphorbol Acetate results in increased cell differentiation] which results in increased expression of CD14 protein], in HL-60 Cells (PMID 30090394)
- hydroquinone inhibits the reaction [[Tetradecanoylphorbol Acetate results in increased cell differentiation] which results in increased expression of ITGAM protein], in HL-60 Cells (PMID 30090394)
- MIR146A mRNA affects the reaction [[Tetradecanoylphorbol Acetate results in increased cell differentiation] which results in increased expression of CD14 protein], in HL-60 Cells (PMID 30090394)
- MIR146A mRNA affects the reaction [[Tetradecanoylphorbol Acetate results in increased cell differentiation] which results in increased expression of ITGAM protein], in HL-60 Cells (PMID 30090394)
- salvin promotes the reaction [Tetradecanoylphorbol Acetate results in increased cell differentiation], in HL-60 Cells (PMID 11504768)
- Tetradecanoylphorbol Acetate results in increased cell differentiation, in U937 Cells (PMID 11139146, 16174796, 18325031)
- Tetradecanoylphorbol Acetate results in increased cell differentiation, in Cell Line, Tumor (PMID 2457505)
- Tetradecanoylphorbol Acetate results in increased cell differentiation, in HL-60 Cells (PMID 11504768, 30090394)
- Tetradecanoylphorbol Acetate results in increased cell differentiation, in K562 Cells (PMID 18823378)
- [Tetradecanoylphorbol Acetate results in increased cell differentiation] which results in increased expression of CD14 protein, in HL-60 Cells (PMID 30090394)
- [Tetradecanoylphorbol Acetate results in increased cell differentiation] which results in increased expression of ITGAM protein, in HL-60 Cells (PMID 30090394)
- [Tretinoin co-treated with Tetradecanoylphorbol Acetate] results in increased cell differentiation, in Neurons, Cell Line, Tumor (PMID 32382956)
- ferrostatin-1 inhibits the reaction [Tetradecanoylphorbol Acetate promotes the reaction [[Paraquat co-treated with Maneb] results in decreased cell growth]], in Dopaminergic Neurons, Cell Line, Tumor (PMID 30797899)
- Tetradecanoylphorbol Acetate promotes the reaction [[Paraquat co-treated with Maneb] results in decreased cell growth], in Dopaminergic Neurons, Cell Line, Tumor (PMID 30797899)
- 3,5-bis(2-fluorobenzylidene)piperidin-4-one inhibits the reaction [Tetradecanoylphorbol Acetate results in increased cell migration], in HeLa Cells (PMID 36413041)
- 3,5-bis(2-fluorobenzylidene)piperidin-4-one inhibits the reaction [Tetradecanoylphorbol Acetate results in increased cell migration], in Cervix Uteri, Cell Line, Tumor (PMID 36413041)
- doramapimod inhibits the reaction [Tetradecanoylphorbol Acetate results in increased cell migration], in HeLa Cells (PMID 24951586)
- naringenin inhibits the reaction [Tetradecanoylphorbol Acetate results in increased cell migration], in Liver, Cell Line, Tumor (PMID 25866363)
- naringin inhibits the reaction [Tetradecanoylphorbol Acetate results in increased cell migration], in Liver, Cell Line, Tumor (PMID 25866363)
- Plant Extracts inhibits the reaction [Tetradecanoylphorbol Acetate results in increased cell migration], in HeLa Cells (PMID 32519806)
- Plant Extracts inhibits the reaction [Tetradecanoylphorbol Acetate results in increased cell migration], in Cervix Uteri, Cell Line, Tumor (PMID 32519806)
- Tetradecanoylphorbol Acetate affects the reaction [CORO1B protein modified form affects cell migration], in Fibroblasts, Cell Line (PMID 16027158)
- Tetradecanoylphorbol Acetate inhibits the reaction [CORO1B protein results in increased cell migration], in Fibroblasts, Cell Line (PMID 16027158)
- Tetradecanoylphorbol Acetate results in increased cell migration, in Hep G2 Cells (PMID 25866363, 26807887)
- Tetradecanoylphorbol Acetate results in increased cell migration, in Liver, Cell Line, Tumor (PMID 25866363)
- Tetradecanoylphorbol Acetate results in increased cell migration, in HeLa Cells (PMID 24951586, 32519806, 36413041)
- Tetradecanoylphorbol Acetate results in increased cell migration, in Tongue, Cell Line, Tumor (PMID 28731287)
- Tetradecanoylphorbol Acetate results in increased cell migration, in Mouth, Cell Line, Tumor (PMID 28731287)
- Tetradecanoylphorbol Acetate results in increased cell migration, in Cervix Uteri, Cell Line, Tumor (PMID 32519806, 36413041)
- tricetin inhibits the reaction [Tetradecanoylphorbol Acetate results in increased cell migration], in Tongue, Cell Line, Tumor (PMID 28731287)
- tricetin inhibits the reaction [Tetradecanoylphorbol Acetate results in increased cell migration], in Mouth, Cell Line, Tumor (PMID 28731287)
- 4-(2-(5,6,7,8-tetrahydro-5,5,8,8-tetramethyl-2-naphthalenyl)-1-propenyl)benzoic acid promotes the reaction [Tetradecanoylphorbol Acetate results in increased cell population proliferation], in T-Lymphocytes, Cells, Cultured (PMID 12421932)
- 4-cyano-N-(2-(1-cyclohexen-1-yl)-4-(1-((dimethylamino)acetyl)-4-piperidinyl)phenyl)-1H-imidazole-2-carboxamide affects the reaction [Tetradecanoylphorbol Acetate results in increased cell population proliferation], in Jurkat Cells (PMID 22039836)
- Alitretinoin promotes the reaction [Tetradecanoylphorbol Acetate results in increased cell population proliferation], in T-Lymphocytes, Cells, Cultured (PMID 12421932)
- Bumetanide inhibits the reaction [Tetradecanoylphorbol Acetate results in increased cell population proliferation], in Skin, Fibroblasts (PMID 2071675)
- [CD28 protein co-treated with Tetradecanoylphorbol Acetate] results in increased cell population proliferation, in T-Lymphocytes (PMID 1705513)
- Cyclosporine inhibits the reaction [[Ionomycin co-treated with Tetradecanoylphorbol Acetate] results in increased cell population proliferation], in Blood, Leukocytes, Mononuclear (PMID 8586487)
- Cyclosporine inhibits the reaction [[Tetradecanoylphorbol Acetate co-treated with Ionomycin] results in increased cell population proliferation], in T-Lymphocytes, Cells, Cultured (PMID 10528133)
- Cyclosporine inhibits the reaction [Tetradecanoylphorbol Acetate results in increased cell population proliferation], in Blood, Leukocytes, Mononuclear (PMID 8586487)
- Furosemide inhibits the reaction [Tetradecanoylphorbol Acetate results in increased cell population proliferation], in Skin, Fibroblasts (PMID 2071675)
- [Genistein co-treated with Capsaicin] inhibits the reaction [Tetradecanoylphorbol Acetate results in decreased cell population proliferation], in Breast, Cell Line, Tumor (PMID 19723084)
- Genistein inhibits the reaction [Tetradecanoylphorbol Acetate results in decreased cell population proliferation], in Breast, Cell Line, Tumor (PMID 19723084)
- [Graphite analog co-treated with Tetradecanoylphorbol Acetate] affects cell population proliferation, in Monocytes, Cell Line, Tumor (PMID 25446327)
- IL2 protein promotes the reaction [Tetradecanoylphorbol Acetate results in increased cell population proliferation], in T-Lymphocytes, Cells, Cultured (PMID 12421932)
- [Ionomycin co-treated with Tetradecanoylphorbol Acetate] results in decreased cell population proliferation, in Jurkat Cells (PMID 12165276)
- [Ionomycin co-treated with Tetradecanoylphorbol Acetate] results in increased cell population proliferation, in Blood, Leukocytes, Mononuclear (PMID 8586487)
- [Ionomycin co-treated with Tetradecanoylphorbol Acetate] results in increased cell population proliferation, in T-Lymphocytes, Cells, Cultured (PMID 10528133, 12421932)
- [lipopolysaccharide, Escherichia coli O111 B4 co-treated with Tetradecanoylphorbol Acetate] results in decreased cell population proliferation, in Blood, Cell Line, Tumor (PMID 23680697)
- Ro 41-5253 inhibits the reaction [Tretinoin promotes the reaction [Tetradecanoylphorbol Acetate results in increased cell population proliferation]], in T-Lymphocytes, Cells, Cultured (PMID 12421932)
- Sirolimus inhibits the reaction [[CD28 protein co-treated with Tetradecanoylphorbol Acetate] results in increased cell population proliferation], in T-Lymphocytes (PMID 1705513)
- Sirolimus inhibits the reaction [[Tetradecanoylphorbol Acetate co-treated with Ionomycin] results in increased cell population proliferation], in T-Lymphocytes, Cells, Cultured (PMID 10528133)
- Sirolimus inhibits the reaction [Tetradecanoylphorbol Acetate results in increased cell population proliferation], in Blood, Leukocytes, Mononuclear (PMID 8586487)
- Tetradecanoylphorbol Acetate inhibits the reaction [Emodin promotes the reaction [Arsenic Trioxide results in decreased cell population proliferation]], in HeLa Cells (PMID 14729614)
- Tetradecanoylphorbol Acetate inhibits the reaction [Estradiol results in increased cell population proliferation], in Mammary Glands, Human, Cell Line, Tumor (PMID 8384872)
- Tetradecanoylphorbol Acetate results in decreased cell population proliferation, in Breast, Cell Line, Tumor (PMID 19723084, 9348195)
- Tetradecanoylphorbol Acetate results in decreased cell population proliferation, in Mammary Glands, Human, Cell Line, Tumor (PMID 8384872)
- Tetradecanoylphorbol Acetate results in decreased cell population proliferation, in Bone Marrow, Cell Line, Tumor (PMID 7579353)
- Tetradecanoylphorbol Acetate results in decreased cell population proliferation, in HL-60 Cells (PMID 26330309)
- [Tetradecanoylphorbol Acetate results in increased activity of PRKCH protein] which results in increased cell population proliferation, in Neuroglia, Cell Line, Tumor (PMID 16832347)
- Tetradecanoylphorbol Acetate results in increased cell population proliferation, in Blood, Leukocytes, Mononuclear (PMID 8586487)
- Tetradecanoylphorbol Acetate results in increased cell population proliferation, in Skin, Fibroblasts (PMID 2071675)
- Tetradecanoylphorbol Acetate results in increased cell population proliferation, in T-Lymphocytes, Cells, Cultured (PMID 12421932)
- Tetradecanoylphorbol Acetate results in increased cell population proliferation, in Jurkat Cells (PMID 22039836)
- Tretinoin promotes the reaction [[Tetradecanoylphorbol Acetate co-treated with Ionomycin] results in increased cell population proliferation], in T-Lymphocytes, Cells, Cultured (PMID 12421932)
- Tretinoin promotes the reaction [Tetradecanoylphorbol Acetate results in increased cell population proliferation], in T-Lymphocytes, Cells, Cultured (PMID 12421932)
- [Vitallium analog co-treated with Tetradecanoylphorbol Acetate] results in decreased cell population proliferation, in Blood, Cell Line, Tumor (PMID 23680697)
- 1,2-bis(2-aminophenoxy)ethane N,N,N',N'-tetraacetic acid acetoxymethyl ester inhibits the reaction [[Tetradecanoylphorbol Acetate co-treated with Calcimycin] affects cellular calcium ion homeostasis], in Mast Cells, Cell Line (PMID 27553716)
- atractylon inhibits the reaction [[Tetradecanoylphorbol Acetate co-treated with Calcimycin] affects cellular calcium ion homeostasis], in Mast Cells, Cell Line (PMID 27553716)
- galangin inhibits the reaction [[Tetradecanoylphorbol Acetate co-treated with Calcimycin] affects cellular calcium ion homeostasis], in Mast Cells, Cell Line (PMID 23535185)
- Ketotifen inhibits the reaction [[Tetradecanoylphorbol Acetate co-treated with Calcimycin] affects cellular calcium ion homeostasis], in Mast Cells, Cell Line (PMID 27553716)
- pyeongwee-san extract inhibits the reaction [[Tetradecanoylphorbol Acetate co-treated with Calcimycin] affects cellular calcium ion homeostasis], in Mast Cells, Cell Line (PMID 27553716)
- [Tetradecanoylphorbol Acetate co-treated with Calcimycin] affects cellular calcium ion homeostasis, in Mast Cells, Cell Line (PMID 23535185, 27553716)
- Tetradecanoylphorbol Acetate inhibits the reaction [[3,4-dimethylphenol affects cellular calcium ion homeostasis] which results in increased abundance of Calcium], in Kidney Tubules, Proximal, Cell Line, Transformed (PMID 33906515)
- Tetradecanoylphorbol Acetate inhibits the reaction [Amitriptyline affects cellular calcium ion homeostasis], in Bone and Bones, Cell Line, Tumor (PMID 29233021)
- Tetradecanoylphorbol Acetate inhibits the reaction [[cyfluthrin affects cellular calcium ion homeostasis] which results in increased abundance of Calcium], in Bone and Bones, Cell Line, Tumor (PMID 32314600)
- Tetradecanoylphorbol Acetate inhibits the reaction [Resveratrol affects cellular calcium ion homeostasis], in Prostate, Cell Line, Tumor (PMID 23898810)
- kahweol acetate inhibits the reaction [Tetradecanoylphorbol Acetate results in increased cellular metabolic process], in Connective Tissue, Cell Line, Tumor (PMID 30590137)
- [Tetradecanoylphorbol Acetate co-treated with Calcimycin] inhibits the reaction [semaglutide inhibits the reaction [Lipopolysaccharides results in decreased cellular metabolic process]], in Pulmonary Artery, Endothelial Cells (PMID 36075570)
- Tetradecanoylphorbol Acetate results in decreased cellular metabolic process, in THP-1 Cells (PMID 33130239, 35001170)
- Tetradecanoylphorbol Acetate results in decreased cellular metabolic process, in THP-1 Cells, Macrophages (PMID 35001170)
- Tetradecanoylphorbol Acetate results in increased cellular metabolic process, in Connective Tissue, Cell Line, Tumor (PMID 30590137)
- Melatonin affects the reaction [Tetradecanoylphorbol Acetate results in increased cellular respiration], in Neutrophils (PMID 9468117)
- Tetradecanoylphorbol Acetate results in increased cellular respiration, in Neutrophils (PMID 9468117)
- Tetradecanoylphorbol Acetate results in increased cellular response to DNA damage stimulus, in Hep G2 Cells (PMID 26198647)
- Tetradecanoylphorbol Acetate results in increased cellular response to nutrient levels, in HEK293 Cells (PMID 27278863)
- [Tetradecanoylphorbol Acetate results in increased cellular response to nutrient levels] which results in increased positive regulation of transcription by RNA polymerase II, in HEK293 Cells (PMID 27278863)
- 2-(2-amino-3-methoxyphenyl)-4H-1-benzopyran-4-one inhibits the reaction [Tetradecanoylphorbol Acetate results in increased cellular response to phorbol 13-acetate 12-myristate], in HEK293 Cells (PMID 27278863)
- 2-(2-amino-3-methoxyphenyl)-4H-1-benzopyran-4-one inhibits the reaction [[Tetradecanoylphorbol Acetate results in increased cellular response to phorbol 13-acetate 12-myristate] which results in increased positive regulation of transcription by RNA polymerase II], in HEK293 Cells (PMID 27278863)
- [JUN gene mutant form results in decreased activity of JUN protein] inhibits the reaction [Tetradecanoylphorbol Acetate results in increased cellular response to phorbol 13-acetate 12-myristate], in HEK293 Cells (PMID 27278863)
- [JUN gene mutant form results in decreased activity of JUN protein] inhibits the reaction [[Tetradecanoylphorbol Acetate results in increased cellular response to phorbol 13-acetate 12-myristate] which results in increased positive regulation of transcription by RNA polymerase II], in HEK293 Cells (PMID 27278863)
- Tetradecanoylphorbol Acetate results in increased cellular response to phorbol 13-acetate 12-myristate, in HEK293 Cells (PMID 27278863)
- [Tetradecanoylphorbol Acetate results in increased cellular response to phorbol 13-acetate 12-myristate] which results in increased positive regulation of transcription by RNA polymerase II, in HEK293 Cells (PMID 27278863)
- [Calcitriol results in decreased cellular response to xenobiotic stimulus] inhibits the reaction [Tetradecanoylphorbol Acetate affects the localization of and results in increased activity of RELA protein], in Prostate, Cell Line, Tumor (PMID 20206692)
- [Calcitriol results in decreased cellular response to xenobiotic stimulus] inhibits the reaction [Tetradecanoylphorbol Acetate results in increased positive regulation of NIK/NF-kappaB signaling], in Prostate, Cell Line, Tumor (PMID 20206692)
- [Calcitriol results in decreased cellular response to xenobiotic stimulus] which results in decreased susceptibility to Tetradecanoylphorbol Acetate, in Prostate, Cell Line, Tumor (PMID 20206692)
- Tetradecanoylphorbol Acetate inhibits the reaction [Calcitriol results in decreased cellular response to xenobiotic stimulus], in Prostate, Cell Line, Tumor (PMID 20206692)
- Tetradecanoylphorbol Acetate inhibits the reaction [[Calcitriol results in decreased cellular response to xenobiotic stimulus] inhibits the reaction [Calcitriol results in decreased positive regulation of cell population proliferation]], in Prostate, Cell Line, Tumor (PMID 20206692)
- Tetradecanoylphorbol Acetate inhibits the reaction [[Calcitriol results in decreased cellular response to xenobiotic stimulus] which results in decreased susceptibility to Calcitriol], in Prostate, Cell Line, Tumor (PMID 20206692)
- fatostatin inhibits the reaction [Tetradecanoylphorbol Acetate results in increased cholesterol biosynthetic process], in THP-1 Cells, Intracellular Space (PMID 29499335)
- Metformin inhibits the reaction [Tetradecanoylphorbol Acetate results in increased cholesterol biosynthetic process], in THP-1 Cells, Intracellular Space (PMID 29499335)
- Tetradecanoylphorbol Acetate results in increased cholesterol biosynthetic process, in THP-1 Cells, Intracellular Space (PMID 29499335)
- diallyl trisulfide inhibits the reaction [[Mercuric Chloride co-treated with Tetradecanoylphorbol Acetate] promotes the reaction [F3 protein results in increased coagulation]], in HL-60 Cells (PMID 35022635)
- Ethylmaleimide inhibits the reaction [[Mercuric Chloride co-treated with Tetradecanoylphorbol Acetate] promotes the reaction [F3 protein results in increased coagulation]], in HL-60 Cells (PMID 35022635)
- [Mercuric Chloride co-treated with Tetradecanoylphorbol Acetate] promotes the reaction [F3 protein results in increased coagulation], in HL-60 Cells (PMID 35022635)
- [sodium arsenite results in increased abundance of Arsenic] inhibits the reaction [Tetradecanoylphorbol Acetate results in increased defense response to bacterium], in Neutrophils (PMID 33063558)
- Tetradecanoylphorbol Acetate results in increased defense response to bacterium, in Neutrophils (PMID 33063558)
- 5,3'-dihydroxy-3,6,7,8,4'-pentamethoxyflavone inhibits the reaction [[Tetradecanoylphorbol Acetate results in increased activity of NFE2L2 protein] which results in increased DNA binding], in K562 Cells (PMID 20438634)
- eriodictyol inhibits the reaction [[Tetradecanoylphorbol Acetate co-treated with RELA protein co-treated with NFKB1 protein] results in increased DNA binding], in K562 Cells (PMID 20438634)
- eriodictyol inhibits the reaction [[Tetradecanoylphorbol Acetate co-treated with RELA protein co-treated with RELA protein] results in increased DNA binding], in K562 Cells (PMID 20438634)
